Pathway figure: Secoiridoid biosynthetic pathways in commonly studied species
Paper: Comparative transcriptomic and co-expression analyses enable the discovery of key enzymes responsible for oleuropein biosynthesis in olive (Olea europaea). Ornella Calderini, et al. Plant Commun. 2026 Apr 13;7(4). PMC13084073, F1

Caption: Secoiridoid biosynthetic pathways in commonly studied species.Enzymes marked in red have been characterized in Catharanthus roseus; enzymes in olive green were characterized in this work, with the exception of OMES, which was characterized by our group in previous work (Rodríguez-López et al., 2021). Information on the taxonomic restriction of iridoids within the five tribes of Oleaceae was obtained from the compilation of Jensen et al. (2002). Sambacolignoside has been reported for Jasminum sambac and ligstroside and/or oleuropein for several Oleeae, including Fraxinus excelsior and Olea europaea, and some Jasmineae, but not J. sambac. Enzyme abbreviations: 7DLH, 7-deoxy-loganic acid hydroxylase; 7eLAS, 7-epi-loganic acid synthase; SLS, secologanin synthase; STR, strictosidine synthase; LAMT, loganic acid O-methyltransferase; 7eLAMT, 7-epi-loganic acid O-methyltransferase; OMES, oleoside methyl ester synthase; OMEGT, oleoside-11-methyl ester glucosyl transferase; and OS, oleuropein synthase. Protein families: CYP72, cytochrome P450 CYP72 family; 2-ODD, 2-oxoglutarate-dependent dioxygenase; and PPO, polyphenol oxidase. Compounds: OME, oleoside-11-methyl ester, and OME-Glc, 7-β-1-D-glucopyranosyl oleoside-11-methyl ester
